Lgals4 (MGI:MGI:107536)
GO-CAM causal activity model. Organism: Mus musculus.

Annotated activities:
- Lgals4 has galactoside binding [direct assay: PMID 16786157]
- Lgals4 has protein binding; input Uaca [physical interaction: PMID 14961764]
Other statements:
- Lgals4 (located in extracellular region) [direct assay: PMID 16786157]